A human signalling or metabolic network element (an asterisk marks a variant)

[Definition]
E2 -> (ESR*+(NCOA3,NCOA1)) => (CCND1,MYC)

[Steps]
1. E2 (Estradiol-17beta) activates (ESR*+(NCOA3,NCOA1)) (ESR1*+(NCOA3, NCOA1)).
2. (ESR*+(NCOA3,NCOA1)) induces expression of (CCND1,MYC).

[Variants]
  2099v1 (ESR*)  ESR1 positive

[Metabolites]
  Estradiol-17beta (C00951)

[Genes]
  ESR1; estrogen receptor 1 (GeneID 2099)
  NCOA3; nuclear receptor coactivator 3 (GeneID 8202)
  NCOA1; nuclear receptor coactivator 1 (GeneID 8648)
  CCND1; cyclin D1 (GeneID 595)
  MYC; MYC proto-oncogene, bHLH transcription factor (GeneID 4609)

Name of this network: ESR1-positive to nuclear-initiated estrogen signaling pathway
KEGG network element N00287, Homo sapiens
Type: Variant

[Network maps]
  Breast cancer (nt06270)
  Nuclear receptor signaling (cancer) (nt06227)

[Pathways]
  Breast cancer (hsa05224)

[Diseases]
  Breast cancer (H00031)

[References]
  Wu VS et al. From bench to bedside: What do we know about hormone receptor-positive and human epidermal growth factor receptor 2-positive breast cancer? J Steroid Biochem Mol Biol 153:45-53 (2015) doi:10.1016/j.jsbmb.2015.05.005
  Butt AJ et al. Downstream targets of growth factor and oestrogen signalling and endocrine resistance: the potential roles of c-Myc, cyclin D1 and cyclin E. Endocr Relat Cancer 12 Suppl 1:S47-59 (2005) doi:10.1677/erc.1.00993
  Zhang MH et al. Estrogen receptor-positive breast cancer molecular signatures and therapeutic potentials (Review). Biomed Rep 2:41-52 (2014) doi:10.3892/br.2013.187
  Dasgupta S et al. Nuclear receptor coactivators: master regulators of human health and disease. Annu Rev Med 65:279-92 (2014) doi:10.1146/annurev-med-051812-145316
  Manavathi B et al. Estrogen receptor coregulators and pioneer factors: the orchestrators of mammary gland cell fate and development. Front Cell Dev Biol 2:34 (2014) doi:10.3389/fcell.2014.00034
